Caption: In the process of DR, VEGF acts as a core molecule, and is mainly induced by hypoxia. Hypoxia increases the expression of HIF and other growth factors (such as bFGF and PDGF), thereby increasing the transcription of the VEGF gene, translating more VEGF and secreting it out of the cell. Subsequently, VEGF is combined with VEGFR of the target cell (mainly via VEGFR2 in DR), and it performs physiological effect mainly through three ways: PI3K-Akt signaling pathway, PLC/PIP2 signaling pathway and MAPK signaling pathway. These pathways subsequently activate nuclear transcription factors and thereby changing gene expression, which ultimately leads to cell proliferation and vascular proliferation. In addition, VEGFR can also activate Paxillin through the FAK pathway, eventually leading to rearrangement of the cytoskeleton and cell migration. VEGF: Vascular endothelial growth factor; VEGFR: Vascular endothelial growth factor receptor; DR: Diabetic retinopathy; HIF: Hypoxia-inducible factor; bFGF: Basic fibroblast growth factor; PDGF: Platelet derived growth factor; MAPK: Mitogen-activated protein kinase.
Paper: Molecules related to diabetic retinopathy in the vitreous and involved pathways. Hua-Qin Xia, et al. Int J Ophthalmol. 2022;15(7):1180-1189. PMC9318090, F1
Pathway figure: Scheme of VEGF pathway
